Spodoptera littoralis pheromone biosynthesis (MetaCyc pathway; reactions matched in BKMS-react)

1. myristoyl-CoA + acetyl-CoA = CoA + 3-oxopalmitoyl-CoA
   enzyme: acetyl-CoA C-myristoyltransferase (EC 2.3.1.155) [Homo sapiens SCP2, ACAA1; Mus musculus Scp2, Acaa1a, Acaa1b]; acetyl-CoA C-acyltransferase (EC 2.3.1.16) [Homo sapiens HADHB, SCP2, ACAA1, ACAA2; Mus musculus Hadhb, Scp2, Acaa1a, Acaa1b, Acaa2; Saccharomyces cerevisiae S288C POT1; Escherichia coli K-12 fadA, fadI; Arabidopsis thaliana KAT1, PED1, KAT5; Bacillus subtilis subsp. subtilis str. 168 fadA]
   note: natural substrates
   ids: KEGG R03991; MetaCyc 2.3.1.155-RXN,RXN-16560; SABIO-RK 3726; BRENDA BR29472
2. myristoyl-CoA + 2 NADPH + 2 H+ = myristol + 2 NADP+ + coenzyme A
   enzyme: alcohol-forming fatty acyl-CoA reductase (EC 1.2.1.84) [Homo sapiens FAR1, FAR2; Mus musculus Far1, Far2; Arabidopsis thaliana FAR1, FAR2, FAR3, FAR4, FAR5, FAR6, FAR8]
   note: natural substrates
   ids: MetaCyc RXN-16562; BRENDA BS441653
3. myristoyl-CoA + ferrocytochrome b5 + dioxygen + H+ = (11E)-tetradecenoyl-CoA + ferricytochrome b5 + H2O
   enzyme: acyl-CoA 11-(E)-desaturase (EC 1.14.19.24)
   note: natural substrates, protein
   ids: MetaCyc 1.14.99.31-RXN
4. myristoyl-CoA + ferrocytochrome b5 + dioxygen + H+ = (11Z)-tetradecenoyl-CoA + ferricytochrome b5 + H2O
   enzyme: acyl-CoA 11-(Z)-desaturase (EC 1.14.19.5)
   note: natural substrates, protein
   ids: MetaCyc 1.14.99.32-RXN
5. acetyl-CoA + (Z)-11-tetradecen-1-ol = CoA + (Z)-11-tetradecenyl acetate
   enzyme:  (EC 2.3.1); alcohol O-acetyltransferase (EC 2.3.1.84) [Saccharomyces cerevisiae S288C ATF1, ATF2, EEB1, EHT1]
   note: natural substrates
   ids: MetaCyc RXN-16552; BRENDA BS435202
6. acetyl-CoA + (Z)-9-tetradecen-1-ol = CoA + (Z)-9-tetradecenyl acetate
   enzyme:  (EC 2.3.1); alcohol O-acetyltransferase (EC 2.3.1.84) [Saccharomyces cerevisiae S288C ATF1, ATF2, EEB1, EHT1]
   note: natural substrates
   ids: MetaCyc RXN-16554; BRENDA BS435205
7. (9Z,11E)-tetradeca-9,11-dien-1-ol + acetyl-CoA = (9Z,11E)-tetradeca-9,11-dien-1-yl acetate + coenzyme A
   enzyme:  (EC 2.3.1)
   note: natural substrates
   ids: MetaCyc RXN-16549
8. (11E)-tetradecenol + acetyl-CoA = (11E)-tetradecen-1-yl acetate + coenzyme A
   enzyme:  (EC 2.3.1)
   note: natural substrates
   ids: MetaCyc RXN-16556
9. acetyl-CoA + (9Z)-tetradecenoyl-CoA = coenzyme A + (11Z)-3-oxohexadecenoyl-CoA
   enzyme: acetyl-CoA C-myristoyltransferase (EC 2.3.1.155) [Homo sapiens SCP2, ACAA1; Mus musculus Scp2, Acaa1a, Acaa1b]
   note: natural substrates
   ids: MetaCyc RXN-16561
10. tetradecan-1-ol + acetyl-CoA = tetradecan-1-yl acetate + coenzyme A
   enzyme:  (EC 2.3.1)
   note: natural substrates
   ids: MetaCyc RXN-16563
11. a long-chain (S)-3-hydroxyacyl-CoA + NAD+ = a long-chain 3-oxoacyl-CoA + NADH + H+
   enzyme: long-chain-3-hydroxyacyl-CoA dehydrogenase (EC 1.1.1.211) [Homo sapiens HADHA; Mus musculus Hadha]; 3-hydroxyacyl-CoA dehydrogenase (EC 1.1.1.35) [Homo sapiens EHHADH, HSD17B10, HADH; Mus musculus Ehhadh, Hsd17b10, Hadh; Escherichia coli K-12 fadB, fadJ; Arabidopsis thaliana AIM1, MFP2; Bacillus subtilis subsp. subtilis str. 168 fadN]
   note: natural substrates
   ids: KEGG R04737; MetaCyc 1.1.1.211-RXN,RXN-14271; SABIO-RK 4393; BRENDA BR50824
12. trans-2-hexadecenoyl-CoA + H2O = (3S)-hydroxyhexadecanoyl-CoA
   enzyme: enoyl-CoA hydratase (EC 4.2.1.17) [Homo sapiens HADHA, ECHS1, EHHADH; Mus musculus Hadha, Echs1, Ehhadh; Escherichia coli K-12 fadB, fadJ, paaF; Arabidopsis thaliana AIM1, ECHIA, At4g16800, MFP2; Bacillus subtilis subsp. subtilis str. 168 fadB]; medium-chain-enoyl-CoA hydratase (EC 4.2.1.74)
   note: natural substrates
   ids: KEGG R04738; MetaCyc LONG-CHAIN-ENOYL-COA-HYDRATASE-RXN,RXN-14272; SABIO-RK 4394; BRENDA BS406780
13. palmitoyl-CoA + ferrocytochrome b5 + dioxygen + H+ = (11Z)-hexadecenoyl-CoA + ferricytochrome b5 + H2O
   enzyme: acyl-CoA 11-(Z)-desaturase (EC 1.14.19.5)
   note: natural substrates, protein
   ids: MetaCyc RXN-15112
14. (11E)-tetradecenoyl-CoA + ferrocytochrome b5 + dioxygen + H+ = (9Z,11E)-tetradec-9,11-dienoyl-CoA + ferricytochrome b5 + H2O
   enzyme:  (EC 1.14.19)
   note: natural substrates, protein
   ids: MetaCyc RXN-16547
15. palmitoyl-CoA + oxidized electron-transfer flavoprotein + H+ = (2E)-hexadecenoyl-CoA + reduced electron-transfer flavoprotein
   enzyme: very-long-chain acyl-CoA dehydrogenase (EC 1.3.8.9) [Homo sapiens ACADVL; Mus musculus Acadvl]
   note: natural substrates, generic, protein
   ids: MetaCyc RXN-16540
16. (11Z)-hexadecenoyl-CoA + oxidized electron-transfer flavoprotein + H+ = (2E,11Z)-hexadec-2,11-dienoyl-CoA + reduced electron-transfer flavoprotein
   enzyme: very-long-chain acyl-CoA dehydrogenase (EC 1.3.8.9) [Homo sapiens ACADVL; Mus musculus Acadvl]
   note: natural substrates, generic, protein
   ids: MetaCyc RXN-16557
17. (9Z)-tetradecenoyl-CoA + NADPH + H+ = (9Z)-tetradecenol + coenzyme A + NADP+
   enzyme: alcohol-forming fatty acyl-CoA reductase (EC 1.2.1.84) [Homo sapiens FAR1, FAR2; Mus musculus Far1, Far2; Arabidopsis thaliana FAR1, FAR2, FAR3, FAR4, FAR5, FAR6, FAR8]
   note: natural substrates
   ids: MetaCyc RXN-16553
18. (3S,11Z)-3-hydroxyhexadec-11-enoyl-CoA = (2E,11Z)-hexadec-2,11-dienoyl-CoA + H2O
   enzyme: enoyl-CoA hydratase (EC 4.2.1.17) [Homo sapiens HADHA, ECHS1, EHHADH; Mus musculus Hadha, Echs1, Ehhadh; Escherichia coli K-12 fadB, fadJ, paaF; Arabidopsis thaliana AIM1, ECHIA, At4g16800, MFP2; Bacillus subtilis subsp. subtilis str. 168 fadB]
   note: natural substrates
   ids: MetaCyc RXN-16558
19. (3S,11Z)-3-hydroxyhexadec-11-enoyl-CoA + NAD+ = (11Z)-3-oxohexadecenoyl-CoA + NADH + H+
   enzyme: long-chain-3-hydroxyacyl-CoA dehydrogenase (EC 1.1.1.211) [Homo sapiens HADHA; Mus musculus Hadha]
   note: natural substrates
   ids: MetaCyc RXN-16559
20. (11E)-tetradecenoyl-CoA + NADPH + H+ = (11E)-tetradecenol + coenzyme A + NADP+
   enzyme: alcohol-forming fatty acyl-CoA reductase (EC 1.2.1.84) [Homo sapiens FAR1, FAR2; Mus musculus Far1, Far2; Arabidopsis thaliana FAR1, FAR2, FAR3, FAR4, FAR5, FAR6, FAR8]
   note: natural substrates
   ids: MetaCyc RXN-16555
21. (11Z)-tetradecenoyl-CoA + NADPH + H+ = (11Z)-tetradecenol + coenzyme A + NADP+
   enzyme: alcohol-forming fatty acyl-CoA reductase (EC 1.2.1.84) [Homo sapiens FAR1, FAR2; Mus musculus Far1, Far2; Arabidopsis thaliana FAR1, FAR2, FAR3, FAR4, FAR5, FAR6, FAR8]
   note: natural substrates
   ids: MetaCyc RXN-16551
22. (9Z,11E)-tetradec-9,11-dienoyl-CoA + NADPH + H+ = (9Z,11E)-tetradeca-9,11-dien-1-ol + coenzyme A + NADP+
   enzyme: alcohol-forming fatty acyl-CoA reductase (EC 1.2.1.84) [Homo sapiens FAR1, FAR2; Mus musculus Far1, Far2; Arabidopsis thaliana FAR1, FAR2, FAR3, FAR4, FAR5, FAR6, FAR8]
   note: natural substrates
   ids: MetaCyc RXN-16550
Gene names in square brackets are Swiss-Prot proteins with that EC number.